# Cell division protein kinase 17 (gene CDK17, UniProt Q00537, HMDBP01214, locus 12q23.1); also called PCTAIRE-motif protein kinase 2, Serine/threonine-protein kinase PCTAIRE-2

Organism: Homo sapiens
Type: enzyme
EC: 2.7.11.22
General function: Involved in protein kinase activity
Specific function: May play a role in terminally differentiated neurons. Has a Ser/Thr-phosphorylating activity for histone H1
Domains: Pkinase (PF00069)

## Associated metabolites
Adenosine triphosphate; ADP

## Gene Ontology
Function: protein serine/threonine kinase activity; protein kinase activity; atp binding; binding; catalytic activity; transferase activity; transferase activity, transferring phosphorus-containing groups; kinase activity; nucleoside binding; purine nucleoside binding; adenyl nucleotide binding; adenyl ribonucleotide binding
Process: metabolic process; protein amino acid phosphorylation; phosphorylation; phosphate metabolic process; phosphorus metabolic process; cellular metabolic process

## References
PMID 14702039, PMID 15489334, PMID 18669648, PMID 19690332, PMID 18691976, PMID 19369195, PMID 19413330, PMID 18083107, PMID 1639063, PMID 17192257